Reaction: O2 + Dopamine <-> 2 H2O + Oxidized donor (SABIO-RK)

Kurthia huakuii: laccase (EC 1.10.3.2). Source: Characterization of a Highly Thermostable and Organic Solvent-Tolerant Copper-Containing Polyphenol Oxidase with Dye-Decolorizing Ability from Kurthia huakuii LAM0618T (PMID 27741324).
  Dopamine + O2 => Oxidized donor + H2O; cofactor Cu2+; recombinant; pH 6, 70 °C; kcat 2.666 s^-1, concentration(Cu2+) 0.0002 M, kcat/Km(Dopamine) 1.159e+04 M^-1 s^-1, Km(Dopamine) 0.00023 M, concentration(Dopamine) 0 to 0.01 M
unknown prokaryotic organism: laccase (EC 1.10.3.2), G8IJH7. Source: A new marine bacterial laccase with chloride-enhancing, alkaline-dependent activity and dye decolorization ability (PMID 22377476).
  O2 + Dopamine => H2O + Oxidized donor; cofactor Cu2+; recombinant; pH 7.5, 45 °C; concentration(Cu2+) 1e-05 M, kcat 9.63 s^-1, Km(Dopamine) 9.27e-05 M, kcat/Km(Dopamine) 1.04e+05 M^-1 s^-1